Ppap2c, phosphatidic acid phosphatase type 2c (Rattus norvegicus)
============================================================

Lipid-related gene in the LIPID MAPS Proteome Database (LMP012968). Gene ID 246115. UniProt Q8K593.

Alternate names: lipid phosphate phosphohydrolase 2; PAP2c; PAP-2c; PAP2-G; PAP2-gamma; phosphatidic acid phosphatase 2c; phosphatidate phosphohydrolase type 2c;
Map Location: 7q11
EC Number: 3.1.3.4
Summary: catalyzes the conversion of phosphatidic acid to diacylglycerol and inorganic phosphate [RGD, Feb 2006]
Catalytic Activity: A 1,2-diacylglycerol 3-phosphate + H(2)O = a 1,2-diacyl-sn-glycerol + phosphate.
Function: Catalyzes the conversion of phosphatidic acid (PA) to diacylglycerol (DG). In addition it hydrolyzes lysophosphatidic acid (LPA), ceramide-1-phosphate (C-1-P) and sphingosine-1- phosphate (S-1-P) (By similarity)
Similarity: Belongs to the PA-phosphatase related phosphoesterase family
Subcellular Location: Membrane; Multi-pass membrane protein.
Subunit: Homodimer
Tissue Specificity: Expressed in the brain
KEGG pathways: Ether lipid metabolism; Fat digestion and absorption; Fc gamma R-mediated phagocytosis; Glycerolipid metabolism; Glycerophospholipid metabolism; Metabolic pathways; Sphingolipid metabolism; Triacylglycerol biosynthesis
Reactome pathways: Metabolism; Metabolism of lipids and lipoproteins; Sphingolipid de novo biosynthesis; Sphingolipid metabolism
GO function: phosphatidate phosphatase activity (NAS)
GO process: dephosphorylation (NAS)
GO component: integral component of membrane (IEA)
Domains: Lipid phosphate phosphohydrolase 2; Phosphatidic acid phosphatase type 2/haloperoxidase